Ortholog: Aquareovirus major inner capsid protein VP3
KEGG ortholog K26438
Symbol: S3
EC: 5.6.2.-
